MtlR regulon
Bacillus licheniformis DSM 13, RegPrecise 3

Biological process: Mannitol utilization
Effector: MtlA, mannitol-specific enzyme IICB PTS component; HPr, phosphocarrier protein
Regulator family: BglG
Regulator locus tag: BLi00508
Regulog: MtlR - Bacillales
Regulator type: Transcription factor
Regulation mode: activator
Size: 3 genes in 1 operons
Method: comparative genomics reconstruction; positions are relative to the first gene's start codon

Regulated operons:
Operon mtlA-mtlF-mtlD
  Site: TTGTCACA-(5)-CCTGCCAA at -145 (score 7.4)
  mtlA (BLi00505): PTS system, mannitol-specific IIC component (EC 2.7.1.69) / PTS system, mannitol-specific IIB component (EC 2.7.1.69)
  mtlF (BLi00506): PTS system, mannitol-specific IIA component (EC 2.7.1.69)
  mtlD (BLi00507): Mannitol-1-phosphate 5-dehydrogenase (EC 1.1.1.17)
